Quinine (cpd03936) in ModelSEED biochemistry

formula C20H25N2O2, charge 1, mass 325.0; SMILES C=C[C@H]1C[NH+]2CC[C@H]1C[C@H]2[C@H](O)c1ccnc2ccc(OC)cc12; InChIKey LOUPRKONTZGTKE-MYUJHIMRSA-O

Synonyms: (-)-Quinine; (9R)-9-hydroxy-6'-methoxy-8alpha-cinchonan-1-ium; chinine

KEGG C06526; MetaCyc QUININE; ChEBI 137041

Formed in:
- NADPH + 3 H+ + H2 + 2 Quinidinone <=> NADP + Quinine + Quinidine (rxn12137)
- NADPH + 2 H+ + Quinidinone <=> NADP + Quinine (rxn14336)
- NADPH + 5 H+ + 2 Quinidinone <=> NADP + Quinine + Quinidine (rxn25455)
Consumed in:
- NADPH + O2 + H+ + Quinine => H2O + NADP + 3-Hydroxyquinine (rxn03992, EC 1.14.13.67)
- O2 + Quinine + Reduced flavin <=> H2O + Flavin (rxn42576, EC 1.14.14.55)
- 2 NADP + Quinine + Quinidine <=> 2 NADPH + 4 H+ + 2 Quinidinone (rxn47230)
- O2 + Quinine + reduced [NADPH--hemoprotein reductase] <=> H2O + H+ + 3-Hydroxyquinine + oxidized [NADPH--hemoprotein reductase] (rxn49330)